Organism: Homo sapiens
Source: DisGeNet, disease

Members (10):
APOBEC3A, APOBEC3B, ERG, ETV1, ETV4, ETV5, EWSR1, HDLBP, HOXD9, HRAS

Category: Neoplastic Processes